Ortholog: cytochrome P450 family 313
KEGG ortholog K15007
Symbol: CYP313
EC: 1.14.-.-

Functional classification:
KEGG Orthology (KO) > Not Included in Pathway or Brite > Unclassified: metabolism > Enzymes with EC numbers

Genes in model organisms:
Drosophila melanogaster (fruit fly): Cyp313a3, Cyp313a2, Cyp313a5, Cyp313a1, Cyp313a4, Cyp313b1
